Reaction: ATP + N-Acetyl-D-galactosamine <-> ADP + N-Acetyl-D-galactosamine 6-phosphate (SABIO-RK)
MetaNetX Reaction: MNXR172249

Shewanella sp.: Phosphotransferases with an alcohol group as acceptor (EC 2.7.1).
  ATP + N-Acetyl-D-galactosamine => N-Acetyl-D-galactosamine 6-phosphate + ADP; rate law Michaelis-Menten; recombinant; pH 7.5, 30 °C; concentration(N-Acetyl-D-galactosamine) 0.0002 to 0.008 M, Km(N-Acetyl-D-galactosamine) 0.00098 ± 0.00019 M, concentration(ATP) 0.001 M, concentration(unknown compound) 0.0025 mg/ml, kcat/Km(N-Acetyl-D-galactosamine) 4.1e+07 ± 8e+06 M^-1 s^-1, kcat 40.3 ± 2.7 s^-1